A pathway in Oryza sativa.

Interactions:
- (LOC_OS04G57500, LOC_Os02g05400, LOC_Os04g57500 (Os04g0670700)) -- EC:2.7.7.41
- (LOC_Os01g57930, LOC_Os03g17520 (Os03g0283600)) -- EC:2.7.8.5
- LOC_Os01g58390 -- EC:3.1.3.27
- LOC_Os01g57930 -- cardiolinin synthase
- 1,2-diacylglycerol-3-phosphate + CTP leads to CDP-diacylglycerol + Diphosphate (catalysed by EC:2.7.7.41)
- CDP-diacylglycerol + sn-glycerol-3-phosphate leads to L-1-phosphatidylglycerol-phosphate + CMP (catalysed by EC:2.7.8.5)
- L-1-phosphatidylglycerol-phosphate + H₂O leads to L-1-phosphatidyl-glycerol + Phosphate (catalysed by EC:3.1.3.27)
- L-1-phosphatidyl-glycerol + CDP-diacylglycerol leads to Cardiolipin + CMP (catalysed by cardiolinin synthase)

Genes and proteins (6): LOC_OS04G57500, LOC_Os02g05400, Os04g0670700, LOC_Os01g57930, LOC_Os01g58390, Os03g0283600

Metabolites: CTP (CAS 65-47-4), H₂O (CAS 7732-18-5), CDP-diacylglycerol (CHEBI:17962), sn-glycerol-3-phosphate (CAS 57-03-4), 1,2-diacylglycerol-3-phosphate (KEGG Compound C00416), L-1-phosphatidyl-glycerol (CHEBI:17517), Cardiolipin (CHEBI:28494), Phosphate (CAS 14265-44-2), Diphosphate (CAS 2466-09-3), CMP (CAS 63-37-6), L-1-phosphatidylglycerol-phosphate (CHEBI:37393)

Pathway name: Cardiolipin biosynthesis
Oryza sativa pathway, WikiPathways WP2208
Classified as: cardiolipin biosynthetic pathway

Cardiolipin is one of the important phospholipid present in the inner membrane of mitochondria and plays an important role in ATP synthesis mediated by oxidative phosphorylation. Pathway is mirrored from the RiceCyc pathway database provided by the Gramene project. gene assignments are based on the sequence homology.

Notes on components:
- LOC_OS04G57500: phosphatidate cytidylyltransferase, putative, expressed//phosphatidate cytidylyltransferase
- LOC_Os02g05400: transmembrane protein 15, putative, expressed//phosphatidate cytidylyltransferase
- LOC_Os04g57500 (Os04g0670700): phosphatidate cytidylyltransferase, putative, expressed//phosphatidate cytidylyltransferase
- LOC_Os01g57930: CDP-alcohol phosphatidyltransferase, putative, expressed//CDP-diacylglycerol-glycerol-3-phosphate 3-phosphatidyltransferase
- LOC_Os01g58390: This is homologous to Yeast gene entry YHR100C from Uniprot P38812 (GEP4_YEAST). The sequence identity is about 33%, but was the best hit and has HAD-SF_ppase_IIIA domain. Arabidopsis homolog is AT3G58830.
- LOC_Os03g17520 (Os03g0283600): CDP-alcohol phosphatidyltransferase, putative, expressed//CDP-diacylglycerol-glycerol-3-phosphate 3-phosphatidyltransferase//CDP-diacylglycerol-serine O-phosphatidyltransferase
- cardiolinin synthase: Cardiolipin synthase. Arabidopsis homolog is AT4G04870 (CLS)
- LOC_Os01g57930: Homolog of AT4G04870 (CLS).
References:
- Frentzen M et al. (1994) Biosynthesis of Cardiolipin in Plant Mitochondria. Plant Physiol. PMID 12232427
- HOI SEON-KANG et al. (2005) Component Fatty Acids of Acidic Glycerophospholipids in Rice Grains: Universal Order of Unsaturation Index in Each Lipid among Varieties J Oleo Sci; VOL.54;NO.7;PAGE.369-373. DOI 10.5650/jos.54.369